Organism: Homo sapiens
Source: HGNC, mainclass

Members (13):
C2CD6, CATSPER1, CATSPER2, CATSPER3, CATSPER4, CATSPERB, CATSPERD, CATSPERE, CATSPERG, CATSPERZ, EFCAB9, TMEM249, TMEM262

Category: CatSpermasome complex